Organism: Shigella boydii serotype 4 (strain Sb227)

Member: Glucans biosynthesis protein C, gene mdoC (SBO_2019), UniProt Q31ZA3, EC 2.1.-.-
  Location: Cell membrane; Multi-pass membrane protein
  Function: Necessary for the succinyl substitution of periplasmic glucans. Could catalyze the transfer of succinyl residues from the cytoplasmic side of the membrane to the nascent glucan backbones on the periplasmic side of the membrane.
  Evidence for the pathway: by sequence model
Member: Glucans biosynthesis protein D, gene mdoD (SBO_1663), UniProt Q320I8
  Location: Periplasm
  Function: Probably involved in the control of the structural glucose backbone of osmoregulated periplasmic glucans (OPGs).
  Evidence for the pathway: by sequence model
Member: Glucans biosynthesis protein G, gene mdoG (SBO_2018), UniProt Q31ZA4
  Location: Periplasm
  Function: Involved in the biosynthesis of osmoregulated periplasmic glucans (OPGs).
  Evidence for the pathway: by sequence model

Pathway: osmoregulated periplasmic glucan (OPG) biosynthesis (glycan metabolism) in Shigella boydii serotype 4 (strain Sb227).
